Reaction: Dihydrokalafungin + NADH + H+ <=> Dihydrokalafungin dihydroquinone form + NAD+
KEGG reaction R09312

[Equation]
Dihydrokalafungin + NADH + H+ <=> Dihydrokalafungin dihydroquinone form + NAD+

[Compounds]
- NAD+ (C00003, C21H28N7O14P2)
- NADH (C00004, C21H29N7O14P2)
- H+ (C00080, H)
- Dihydrokalafungin (C12436, C16H14O6)
- Dihydrokalafungin dihydroquinone form (C18360, C16H16O6)

[Substrate-product pairs]
- NAD+ / NADH (RC00001)
- Dihydrokalafungin / Dihydrokalafungin dihydroquinone form (RC00819)

[Pathways]
- Biosynthesis of type II polyketide products (map01057)
- Biosynthesis of secondary metabolites (map01110)

[References]
- Valton J et al. An aromatic hydroxylation reaction catalyzed by a two-component FMN-dependent Monooxygenase. The ActVA-ActVB system from Streptomyces coelicolor. J Biol Chem 281:27-35 (2006) PMID:16267053
